Shisa6 (MGI:MGI:2685725)
GO-CAM causal activity model. Organism: Mus musculus.

Other statements:
- Shisa6 (part of AMPA glutamate receptor complex) [direct assay: PMID 22632720]